Small RNA: rdlD
Species: Escherichia coli K-12 MG1655
Database: sRNATarBase 3
Regulator gene: ncRNA

Repressed targets (1):
- ldrD, small toxic polypeptide LdrD: mRNA target
